NUP88 (nucleoporin 88kDa)
Signalling relations curated in SPIKE. Organism: Homo sapiens.

- Member of: Nuclear Pore Complex (NPC) (complex)
- Upstream: ATM regulates (effect not stated) NUP88 by phosphorylation [Matsuoka 2007, PMID 17525332]
- Interacts with: CD82 (IP) [PMID 16169070]; ARHGAP19 (IP) [PMID 16713569]